A biochemical reaction

Equation:
2 ATP + 2 Cob(II)yrinate a,c diamide + [Reduced NADPH---hemoprotein reductase] <=> 2 Triphosphate + 2 Adenosyl cobyrinate a,c diamide + [Oxidized NADPH---hemoprotein reductase]

Compounds:
ATP (C00002, C10H16N5O13P3)
Triphosphate (C00536, H5P3O10)
[Reduced NADPH---hemoprotein reductase] (C03024)
[Oxidized NADPH---hemoprotein reductase] (C03161)
Cob(II)yrinate a,c diamide (C06504, C45H61CoN6O12)
Adenosyl cobyrinate a,c diamide (C06506, C55H73CoN11O15)

Pathways:
Porphyrin metabolism (map00860)
Metabolic pathways (map01100)
Biosynthesis of cofactors (map01240)

Modules:
Cobalamin biosynthesis, cobyrinate a,c-diamide => cobalamin (M00122)

Name of this reaction: ATP:Cob(II)yrinate diamide Cobeta-adenosyltransferase
KEGG reaction R12184

Enzymes:
corrinoid adenosyltransferase (EC 2.5.1.17)

Orthologs:
cob(I)alamin adenosyltransferase (MMAB, pduO, K00798): human MMAB
cob(I)alamin adenosyltransferase (cobA, btuR, K19221): E. coli btuR
